DNA-cytosine methyltransferase (dcm, b1961, UniProt P0AED9); also called M.EcoDcm

Organism: Escherichia coli K-12 MG1655
EC: 2.1.1.37
Location: Cytoplasmic
General function: Involved in DNA binding
Specific function: This methylase recognizes the double-stranded sequence CCWGG, causes specific methylation on C-2 on both strands

Reactions
S-Adenosylmethionine + DNA cytosine <=> S-Adenosylhomocysteine + DNA 5-methylcytosine
S-Adenosylmethionine <=> S-Adenosylhomocysteine + DNA 5-methylcytosine

Metabolites
S-Adenosylhomocysteine; S-Adenosylmethionine

Gene Ontology
Function: binding; DNA binding; nucleic acid binding
Process: cellular macromolecule metabolic process; DNA alkylation; DNA metabolic process; DNA methylation; DNA modification; macromolecule metabolic process; metabolic process

References
PMID 9278503, PMID 2527357, PMID 16738553, PMID 9097040, PMID 2198248